A human gene variant entry

## Variations
- mutations; OmimVar: 601265

## Networks
- TGFB signaling (nt06507)

## Diseases
- Heterotaxy (H00632)

Name of this variant: NODAL mutation
KEGG variant 4838v1, Homo sapiens
Type: Loss of function
Gene: NODAL  nodal homolog isoform 1 preproprotein

## References
- Kathiriya IS and Srivastava D. Left-right asymmetry and cardiac looping: implications for cardiac development and congenital heart disease. PMID:11376438
- Mohapatra B et al. Identification and functional characterization of NODAL rare variants in heterotaxy and isolated cardiovascular malformations. Hum Mol Genet 18:861-71 (2009) PMID:19064609
